Resveratrol Relieved Acute Liver Damage in Ducks (Anas platyrhynchos) Induced by AFB1 via Modulation of Apoptosis and Nrf2 Signaling Pathways
Resveratrol Relieved Acute Liver Damage in Ducks (Anas platyrhynchos) Induced by AFB1 via Modulation of Apoptosis and Nrf2 Signaling Pathways. Fangju Liu, et al. Animals (Basel). 2021 Dec;11(12):3516. PMC8698071, F10

Res activated the Nrf2 pathway and inhibited mitochondrial apoptosis pathway to alleviate liver damage induced by AFB1.

Candidate Homo sapiens genes, from OCR of the figure and alias matching: SIRT1, BAX, GCLC, GCLM, NQO1, CAT, KEAP1
